Schematic illustration depicting a proposed effect of MeCP2 overexpression
Insights into the Cellular and Molecular Contributions of MeCP2 Overexpression to Disease Pathophysiology. M. Morgan Taylor, et al. J Neurosci. 2012 Jul 11;32(28):9451-9453. PMC3410636, F1

Schematic illustration depicting a proposed effect of MeCP2 overexpression. In this model, MeCP2 participates in the REST pathway to repress gene expression of GluA2 subunits (green). Decreased expression of GluA2 results in an increase in the proportion of AMPA receptors lacking this subunit (indicated here by all-blue receptors), which can lead to deficits in LTP (1) and increased calcium-mediated apoptosis (2).

Text mining of the figure suggests these Mus musculus genes: Mecp2, Rest, Ltp
